3-deoxy-D-manno-octulosonic acid kinase
KEGG ortholog K11211
Symbol: kdkA
EC: 2.7.1.166

[Reactions catalysed]
  3-Deoxy-D-manno-octulosonyl-lipid IV(A) + ATP <=> 4-O-Phospho-alpha-Kdo-(2->6)-lipid IVA + ADP (R09767)

[Pathways]
  Lipopolysaccharide biosynthesis (map00540)

[Functional classification]
  KEGG Orthology (KO) > Brite Hierarchies > Protein families: metabolism > Lipopolysaccharide biosynthesis proteins
  Enzymes > 2. Transferases > 2.7  Transferring phosphorus-containing groups > 2.7.1  Phosphotransferases with an alcohol group as acceptor > 2.7.1.166  3-deoxy-D-manno-octulosonic acid kinase
  Lipopolysaccharide biosynthesis proteins > Lipid A

[Cross-references]
  COG: COG0515

[References]
  White KA et al. A Haemophilus influenzae gene that encodes a membrane bound 3-deoxy-D-manno-octulosonic acid (Kdo) kinase. Possible involvement of kdo phosphorylation in bacterial virulence. J Biol Chem 274:31391-400 (1999) doi:10.1074/jbc.274.44.31391
